Ortholog: a disintegrin and metalloproteinase with thrombospondin motifs 16
KEGG ortholog K08630
Symbol: ADAMTS16
EC: 3.4.24.-

Functional classification:
* KEGG Orthology (KO) > Brite Hierarchies > Protein families: metabolism > Peptidases and inhibitors
* Peptidases and inhibitors > Metallo peptidases > Family M12: astacin/adamalysin family

Genes in model organisms:
* Homo sapiens (human): ADAMTS16
* Mus musculus (house mouse): Adamts16
* Rattus norvegicus (rat): Adamts16
* Danio rerio (zebrafish): adamts16

References:
* Jones GC and Riley GP. ADAMTS proteinases: a multi-domain, multi-functional family with roles in extracellular matrix turnover and arthritis. Arthritis Res Ther 7:160-9 (2005) doi:10.1186/ar1783
* Cal S et al. Cloning, expression analysis, and structural characterization of seven novel human ADAMTSs, a family of metalloproteinases with disintegrin and thrombospondin-1 domains. Gene 283:49-62 (2002) doi:10.1016/s0378-1119(01)00861-7
